Data on one enzyme class from the literature (BRENDA) (part 5 of 17)
Reaction: diphosphate + H2O = 2 phosphate

Metals and ions (continued):
- Mg2+ (required); Escherichia coli, Rattus norvegicus, Saccharomyces cerevisiae, Streptococcus mutans, Aquifex aeolicus, Vigna radiata, Catharanthus roseus, Pyrococcus horikoshii, Thermotoga maritima, Candidatus Korarchaeum cryptofilum, Mycobacterium tuberculosis, Desulfitobacterium hafniense, Tribolium castaneum, Streptococcus gordonii, Bacillus subtilis, Staphylococcus aureus, Clostridium perfringens, Streptococcus agalactiae, Papaver rhoeas, Homo sapiens, Plasmodium falciparum [Zyryanov 2002, Hoe 2001, Vainonen 2002, Van 2005, Ohnishi 2006, Park 2010, Kajander 2013, Baltscheffsky 2014, Pang 2016, Anashkin 2019, Mirra 2019, Baykov 2017, Hu 2019, Jamwal 2017]
- Mg2+ (required for activity); Amaranthus blitum, Streptococcus salivarius, Rhodospirillum rubrum, Homo sapiens, Cricetinae, Saccharomyces cerevisiae, Spinacia oleracea, Zea mays, Dunaliella salina, Solanum tuberosum, Saccharum officinarum, Methanothermobacter thermautotrophicus, Capsicum annuum, Sulfolobus acidocaldarius, Vibrio cholerae serotype O1 [Mukherjee 1982, Khandelwal 1981, Rao 1978, Thuillier 1978, Stefanovic 1976, Bunick 1974, Gould 1973, Rip 1971, Jiang 1997, Mortain-Bertrand 1996, Du Jardin 1995, Pwee 1995, van Alebeek 1994, Mortain-Bertrand 1992, Wakagi 1992, Lundin 1992, Rodina 2009]
- Mg2+ (required for activity and stability); Aranda Christine, Oryctolagus cuniculus, Escherichia coli [Ho 1985, Morita 1978, Baykov 1999]
- Mg2+ (required for catalysis); Mycobacterium tuberculosis [Benini 2011]
- Mg2+ (required, best divalent cation); Chlamydomonas reinhardtii [Gomez-Garcia 2006]
- Mg2+ (required, best divalent cation, 5 mM, Km is 0.303 mM); Pyrococcus horikoshii [Jeon 2005]
- Mg2+ (required, best divalent cation, binding site structure); Helicobacter pylori [Wu 2005]
- Mg2+ (required, binds to diphosphate, effects on enzyme activity and kinetics, pH-dependence, overview); Helicobacter pylori [Chao 2006]
- Mg2+ (required, family I diphosphatases are Mg2+-dependent, activates); Rhipicephalus microplus [Cruz 2018]
- Mg2+ (required, functions in catalysis and binding structure, overview); Bacteroides thetaiotaomicron [Huang 2011]
- Mg2+ (required, inhibitory for the native hexamer above 5 mM, no inhibition of the dimeric form); Escherichia coli [Vainonen 2003]
- Mg2+ (required, metal coordination and binding site); Medicago truncatula [Grzechowiak 2019]
- Mg2+ (required, natural cofactor of AtPPA1, metal coordination and binding site); Arabidopsis thaliana [Grzechowiak 2019]
- Mg2+ (required, one of the three active site Mg2+ ions is bound along with phosphate); Escherichia coli [Stockbridge 2011]
- Mg2+ (required, optimal at 5 mM); Homo sapiens [Curbo 2006]
- Mg2+ (required, serves as physiological cofactor); Saccharomyces cerevisiae [Halonen 2002]
- Mg2+ (required, substrate is magnesium diphoshate); Escherichia coli [Vainonen 2005]
- Mg2+ (required, the active site of TgPPase contains two bound Mg2+ ions. One Mg2+ is bound at M1 site coordinated by Asp190, Asp195, and Asp227. The Mg2+ is bound to protein in M2 site predominantly through water molecules and Asp195. The observed conformation in the active site represents a state where both phosphates have already dissociated); Toxoplasma gondii [Jamwal 2017]
- Mg2+ (required, three binding sites in the absence of substrate); Escherichia coli [Hyytiae 2001]
- Mg2+ (requires Mg2+ or Mn2+, Km at 25°C and pH 8.5 is 13.4 mM. Sigmoidal kinetic profiles indicative of positive cooperative binding are detected for Mg2+); Haloferax volcanii [McMillan 2016]
- Mg2+ (stabilization of the hexameric E20D enzyme); Escherichia coli [Volk 1995]
- Mg2+ (the activity of the enzyme is strongly dependent on Mg2+. High enzyme activity is found between 1 and 100 mM Mg2+ with a maximum activity at 10 mM. At pH 7.5, the maximum PPase activity is at 50 mM Mg2+); Mycoplasma suis [Hoelzle 2010]
- Mg2+ (the enzyme requires divalent cations, 5 mM); Streptococcus gordonii [Ilias 2006]
- Mg2+ (the enzyme shows maximal activity with magnesium pyrophosphate, the physiological substrate of the protein. The enzyme strongly binds magnesium ions to acquire the right conformation and that it is isolated in a stable magnesium-containing form, unless cations are removed by a harsh treatment with a potent chelator); Thermotoga maritima [Perez-Castineira 2001]
- Mg2+ (the enzyme utilizes Mn2+ over Mg2+ for activity); Shewanella sp. [Ginting 2014a]
- Mg2+ (the pyrophosphatase requires four divalent metal cations for catalysis, magnesium provides the highest activity); Saccharomyces cerevisiae [Oksanen 2007]
- Mg2+ (wild type: two Mg2+ ions per active site required for catalysis); Escherichia coli [Volk 1995]
- Mg2+ activates by decreasing the value of the Michaelis-Menten constant, dependent on, highest activity at pH 7.4 and 5.0 mM, Mg2+ shifts the pH optimum, Mg2+ associates rather weakly with the pyrophosphatase active center and can be readily displaced by Ca2+ , overview; Gossypium hirsutum [Beknazarov 2006]
- MgCl2 (20 mM, 163% stimulation); Sulfolobus acidocaldarius [Amano 1993]
- Mn2+; Geobacillus stearothermophilus, Escherichia coli, Desulfovibrio desulfuricans [Hachimori 1975, Josse 1971, Ware 1971]
- Mn2+ (10.6% relative activity compared to Mg2+); Acidithiobacillus thiooxidans [Tominaga 1977]
- Mn2+ (32% of the activity with Mg2+); Sulfolobus acidocaldarius [Hansen 1999]
- Mn2+ (32.8% of the activity with Mg2+); Hypophthalmichthys nobilis [Gao 2008]
- Mn2+ (7.3% relative activity compared to Mg2+, no activity in the absence of divalent cations); Schizophyllum commune [Lathi 1983]
- Mn2+ (CBS-PPase requires transition metal ions, Co2+ or Mn2+, for activity); Moorella thermoacetica [Jaemsen 2007]
- Mn2+ (Mn2+ ions influence the activity, temperature dependence, and thermostability of the enzyme and are required to function in cold environments); Shewanella sp. [Ginting 2014b]
- Mn2+ (absolute requirement for divalent cations, 2.5 mM Mn2+ activates 17% compared to 2.5 mM Mg2+); Thermoplasma acidophilum [Richter 1992a]
- Mn2+ (activates); Blastochloris viridis, Vigna radiata, Thermotoga maritima [Gomez-Garcia 2007, Kajander 2013]
- Mn2+ (activates at up to 1 mM, inhibits at higher concentrations, overview); Gossypium hirsutum [Beknazarov 2007]
- Mn2+ (activates to 39% of the activity with Mg2+ at 2 mM); Arabidopsis thaliana [May 2011]
- Mn2+ (activates to a lesser extent than Mg2+); Pyrococcus furiosus [Yan 2013]
- Mn2+ (activating); Rhodopseudomonas palustris, Bacillus subtilis [Schwarm 1986, Kuhn 1998]
- Mn2+ (binding depends highly on the pH, four ions bound per enzyme molecule, binds to the active site, binding structure, overview); Escherichia coli [Samygina 2007]
- Mn2+ (bound in in sites M1 and M2, the Fe3+:Mn2+ ratio is about 6:1 in site M1 and about 2:1 in site M2); Bacillus subtilis [Fabrichniy 2007]
- Mn2+ (can partially replace Mg2+); Escherichia coli [Hyytiae 2001]
- Mn2+ (can partially replace for Mg2+); Saccharomyces cerevisiae [Halonen 2002]
- Mn2+ (can partially substitute for Mg2+); Arabidopsis thaliana [Navarro-De la Sancha 2007]
- Mn2+ (can partially, upt to 30%, substitute for Mg2+); Chlamydomonas reinhardtii [Gomez-Garcia 2006]
- Mn2+ (can substitute for Mg2+ at concentrations up to 0.5 mM, inhibitory above); Pyrococcus horikoshii [Jeon 2005]
- Mn2+ (conversion of the enzyme from inactive dimer to active trimer); Bacillus subtilis [Kuhn 1998]
- Mn2+ (dependent on); Streptococcus agalactiae [Rantanen 2006]
- Mn2+ (dependent on, the active site contains two catalytic Mn2+ binding sites); Staphylococcus aureus [Gajadeera 2015]
- Mn2+ (increases hydrolysis of imidophosphate); Bos taurus [Hiraishi 1997]
- Mn2+ (lower activation than Mg2+); Streptococcus salivarius [Khandelwal 1981]
- Mn2+ (minor activation); Aquifex aeolicus [Hoe 2001]
- Mn2+ (preferred by family II PPase, 50 mM); Vibrio cholerae serotype O1 [Salminen 2006]
- Mn2+ (protects against fluoride inhibition); Methanocaldococcus jannaschii [Kuhn 2000]
- Mn2+ (required); Ethanoligenens harbinense, Desulfitobacterium hafniense [Anashkin 2016]
- Mn2+ (required for activity); Vibrio cholerae serotype O1 [Rodina 2009]
- Mn2+ (required, a Mn2+-bound canonical Family II PPase); Streptococcus gordonii, Bacillus subtilis, Staphylococcus aureus, Streptococcus agalactiae [Baykov 2017]
- Mn2+ (required, activates at 2 mM); Streptococcus gordonii [Ilias 2011]
- Mn2+ (requires Mg2+ or Mn2+); Haloferax volcanii [McMillan 2016]
- Mn2+ (stimulates); Plasmodium falciparum [Jamwal 2017]
- Mn2+ (substitution of Mg2+ cations with Mn2+ results in significantly lower activity of 25.34% of the Mg2+-induced activity); Mycoplasma suis [Hoelzle 2010]
- Mn2+ (supports the hydrolysis of ATP and tripolyphosphate, very weak activation of diphosphate hydrolysis); Escherichia coli, Rattus norvegicus, Saccharomyces cerevisiae [Zyryanov 2002]
- Mn2+ (the enzyme requires divalent cations); Streptococcus gordonii [Ilias 2006]
- Mn2+ (the enzyme utilizes Mn2+ over Mg2+ for activity, Mn2+ activation increases the enzyme's activity at low temperatures); Shewanella sp. [Ginting 2014a]
- Na+ (the enzyme absolutely requires Na+ for activity, whereas both Na+ and K+ are needed for maximal activity); Thermotoga maritima [Belogurov 2005]
- NaCl (NaCl produces a slight increase in activity); Thermotoga maritima [Perez-Castineira 2001]
- NaCl (the enzyme is fully active up to 3 M); Haloferax volcanii [McMillan 2016]
- NH4+ (activity increases more than 6fold in the presence of KCl and NH4Cl in comparison with the activity measured in the absence of any monovalent cation); Thermotoga maritima [Perez-Castineira 2001]
- Ni2+ (3% of the activity with Mg2+); Sulfolobus acidocaldarius [Hansen 1999]
- Ni2+ (activates to 83% of the activity with Mg2+ at 2 mM); Arabidopsis thaliana [May 2011]
- Ni2+ (activates to a lesser extent than Mg2+); Pyrococcus furiosus [Yan 2013]
- Ni2+ (dependent on, divalent metal cation with highest efficiency on enzymatic activity, maximum activity occurs at 0.5 mM Ni2+); Thermococcus onnurineus [Lee 2009a]
- NiCl2 (20 mM, 156% stimulation); Sulfolobus acidocaldarius [Amano 1993]
- Zn2+; Saccharomyces cerevisiae [Butler 1971]
- Zn2+ (13% of the activity with Mg2+); Synechocystis sp. [Gomez-Garcia 2007]
- Zn2+ (95% of the activity with Mg2+); Sulfolobus acidocaldarius [Hansen 1999]
- Zn2+ (about the same activation as with Mg2+); Aquifex aeolicus [Hoe 2001]
- Zn2+ (absolute requirement for divalent cations, 2.5 mM Mn2+ activates 21% compared to 2.5 mM Mg2+); Thermoplasma acidophilum [Richter 1992a]
- Zn2+ (activates 40%); Blastochloris viridis [Gomez-Garcia 2007]
- Zn2+ (activating); Rhodopseudomonas palustris [Schwarm 1986]
- Zn2+ (alkaline enzyme activated); Rattus norvegicus [Ohata 1971]
- Zn2+ (can partially, upt to 30%, substitute for Mg2+); Chlamydomonas reinhardtii [Gomez-Garcia 2006]
- Zn2+ (can substitute for Mg2+ at concentrations up to 0.5 mM, inhibitory above); Pyrococcus horikoshii [Jeon 2005]
- Zn2+ (higher activation than Co2+, Mn2+); Saccharomyces cerevisiae [Cooperman 1982]
- Zn2+ (highly activates at up to 1 mM, inhibits at higher concentrations, overview); Gossypium hirsutum [Beknazarov 2007]
- Zn2+ (preferred cofactor for hydrolysis of polyphosphate 75); Trypanosoma cruzi [Galizzi 2013]
- Zn2+ (required for activity); Rubrivivax gelatinosus, Rhodopseudomonas palustris, Rhodospirillum rubrum [Klemme 1971]
- Zn2+ (stimulates, Zn2+ is the preferred co-factor for hydrolysis of polyP3 and ATP); Plasmodium falciparum [Jamwal 2017]
- Zn2+ (substitution of Mg2+ cations with Zn2+ results in significantly lower activity of 14.3% of the Mg2+-induced activity); Mycoplasma suis [Hoelzle 2010]
- Zn2+ (supports the hydrolysis of ATP and tripolyphosphate, very weak activation of diphosphate hydrolysis); Saccharomyces cerevisiae [Zyryanov 2002]

Enzyme: EC 3.6.1.1: inorganic diphosphatase.

References:
[Schwarm 1986] Schwarm, H.M.; Vigenschow, H.; Knobloch, K. Purification and properties of a soluble inorganic pyrophosphatase from Rhodopseudomonas palustris (1986), Biol. Chem. Hoppe-Seyler, 367, 119-126.
[Ho 1985] Ho, K.K.; Khos, K.L. Alkaline inorganic pyrophosphatase from orchid leaves (1985), Phytochemistry, 24, 2529-2532.
[Lathi 1983] Lathi, R.; Raudaskoski, M. Soluble inorganic pyrophosphatase from Schizophyllum commune (1983), Folia Microbiol. (Praha), 28, 371-378.
[Mukherjee 1982] Mukherjee, J.J.; Pal, P.R. Distribution of alkaline inorganic pyrophosphatase in leaves of different families of plants and partial characterization of the enzyme from Amaranthus blitum L. (1982), Agric. Biol. Chem., 46, 2735-2740.
[Cooperman 1982] Cooperman, B.S. The mechanism of action of yeast inorganic pyrophosphatase (1982), Methods Enzymol., 87, 526-548.
[Khandelwal 1981] Khandelwal, R.L.; Hamilton, I.R. Inorganic pyrophosphatase activity in oral Streptococci: purification and properties of the enzyme from Streptococcus salivarius (1981), Can. J. Biochem., 60, 452-462.
[Rao 1978] Rao, P.V.; Keister, D.L. Energy-liked reactions in photosynthetic bacteria. X. Solubilization of the membrane-bound energy-linked inorganic pyrophosphatase of Rhodospirillum rubrum (1978), Biochem. Biophys. Res. Commun., 84, 465-473.
[Thuillier 1978] Thuillier, L. Purification and kinetic properties of human erythrocyte Mg2+-dependent inorganic pyrophosphatase (1978), Biochim. Biophys. Acta, 524, 198-206.
[Morita 1978] Morita, J.; Yasui, T. Purification and some properties of a neutral muscle pyrophosphatase (1978), J. Biochem., 83, 719-726.
[Tominaga 1977] Tominaga, N.; Mori, T. Purification and characterization of inorganic pyrophosphatase from Thiobacillus thiooxidans (1977), J. Biochem., 81, 477-483.
[Stefanovic 1976] Stefanovic, V.; Mandel, P.; Rosenberg, A. Properties of ecto-(inoganic) pyrophosphatase of nervous system cells in culture. Activation upon partial release of sialic acid from the cell surface (1976), J. Biol. Chem., 251, 493-497.
[Hachimori 1975] Hachimori, A.; Takeda, A.; Kaibuchi, M.; Ohkawara, N.; Samejima, T. Purification and characterization of inorganic pyrophosphatase from Bacillus stearothermophilus (1975), J. Biochem., 77, 1177-1183.
[Klemme 1971] Klemme, J.H.; Klemme, B.; Gest, H. Catalytic properties and regulatory diversity of inorganic pyrophosphatases from photosynthetic bacteria (1971), J. Bacteriol., 108, 1122-1128.
[Bunick 1974] Bunick, G.; McKenna, G.P.; Colton, R.; Voet, D. The x-ray structure of yeast inorganic pyrophosphatase. Crystal properties (1974), J. Biol. Chem., 249, 4647-4649.
[Gould 1973] Gould, J.M.; Winget, G.D. A membrane-bound alkaline inorganic pyrophosphatase in isolated spinach chloroplasts (1973), Arch. Biochem. Biophys., 154, 606-613.
[Josse 1971] Josse, J.; Wong, S.C.K. Inorganic Pyrophosphatase of Escherichia coli (1971), The Enzymes, 3rd Ed. (Boyer, P. D. , ed. ), 4, 499-527.
[Butler 1971] Butler, L.G. Yeast and other inorganic pyrophosphatases (1971), The Enzymes, 3rd Ed. (Boyer, P. D. , ed. ), 4, 529-541.
[Ohata 1971] Ohata, M.; Orimo, H.; Fujita, T.; Yoshikawa, M. Properties of rat bone inorganic pyrophosphatase studied by means of 32 P-radioassay (1971), J. Biochem., 70, 1003-1010.
[Rip 1971] Rip, J.W.; Rauser, W.E. Partial purification and some properties of alkaline inorganic pyrophosphatase from Zea mays leaves (1971), Phytochemistry, 10, 2615-2619.
[Ware 1971] Ware, D.A.; Postgate, J.R. Physiological and chemical properties of a reductant-activated inorganic pyrophosphatase from Desulfovibrio desulfuricans (1971), J. Gen. Microbiol., 67, 145-160.
[Kuhn 2000] Kuhn, N.J.; Wadeson, A.; Ward, S.; Young, T.W. Methanococcus jannaschii ORF mj0608 codes for a class C inorganic pyrophosphatase protected by Co2+ or Mn2+ ions against fluoride inhibition (2000), Arch. Biochem. Biophys., 379, 292-298.
[Baykov 1999] Baykov, A.A.; Hyytiไ, T.; Turkina, M.V.; Efimova, I.S.; Kasho, V.N.; Goldman, A.; Cooperman, B.S.; Lahti, R. Functional characterization of Escherichia coli inorganic pyrophosphatase in zwitterionic buffers (1999), Eur. J. Biochem., 260, 308-317.
[Kuhn 1998] Kuhn, N.J.; Ward, S. Purification, properties, and multiple forma of a manganese-activated inorganic pyrophosphatase from Bacillus subtilis (1998), Arch. Biochem. Biophys., 354, 47-56.
[Jiang 1997] Jiang, S.S.; Fan, L.L.; Yang, S.J.; Kuo, S.Y.; Pan, R.L. Purification and characterization of thylakoid membrane-bound inorganic pyrophosphatase from Spinacia oleracea L. (1997), Arch. Biochem. Biophys., 346, 105-112.
[Hiraishi 1997] Hiraishi, H.; Ohmagari, T.; Otsuka, Y.; Yokoi, F.; Kumon, A. Purification and characterization of hepatic inorganic pyrophosphatase hydrolysing imidodiphosphate (1997), Arch. Biochem. Biophys., 341, 153-159.
[Mortain-Bertrand 1996] Mortain-Bertrand, A.; Amrani, A.; Davail, S.; Rey, P.; Suire, C.; Lamant, A. Purification and characterization of the plastidial inorganic pyrophosphatase from Dunaliella salina (1996), Plant Physiol. Biochem., 34, 343-352.
[Volk 1995] Volk, S.E.; Dudarenkov, V.Y.; Käpylä, J.; Kasho, V.N.; Voloshina, O. A.; Salminen, T.; Goldman, A.; Lahti, R.; Baykov, A.A.; Cooperman, B.S. Effect of E20D substitution in the active site of Escherichia coli inorganic pyrophosphatase in its quaternary structure and catalytic properties (1995), Biochemistry, 35, 4662-4669.
[Du Jardin 1995] Du Jardin, P.; Rojas-Beltran, J.; Gebhardt, C.; Brasseur, R. Molecular cloning and characterization of a soluble inorganic pyrophosphatase in potato (1995), Plant Physiol., 109, 853-860.
[Pwee 1995] Pwee, K.H.; Ho, K.K. Identification and characterization of two isoforms of soluble alkaline inorganic pyrophosphatase from sugar cane leaves (1995), Plant Physiol. Biochem., 33, 39-46.
[van Alebeek 1994] van Alebeek, G.J.W.; Keltjens, J.T.; van der Drift, C. Purification and characterization of inorganic pyrophosphatase from Methanobacterium thermoautotrophicum (strain H) (1994), Biochim. Biophys. Acta, 1206, 231-239.
[Mortain-Bertrand 1992] Mortain-Bertrand, A.; Uteau, F.; Enault, N.; d¦Harlingue, A.; Schaeffer, J.; Lamant, A. Characterization of alkaline inorganic pyrophosphatase from Capsicum annuum chromoplasts (1992), Plant Physiol. Biochem., 30, 779-788.
[Wakagi 1992] Wakagi, T.; Lee, C.H.; Oshima, T. An extemely stable inorganic pyrophosphatase purified from the cytosol of a thermoacidophilic archaebacterium, Sulfolobus acidcaldarius strain 7 (1992), Biochim. Biophys. Acta, 1120, 289-296.
[Lundin 1992] Lundin, M.; Deopujari, S.W.; Lichko, L.; da Silva, L.P.; Baltscheffsky, H. Characterization of a mitochondrial inorganic pyrophosphatase in Saccharomyces cerevisiae (1992), Biochim. Biophys. Acta, 1098, 217-223.
[Zyryanov 2002] Zyryanov, A.B.; Shestakov, A.S.; Lahti, R.; Baykov, A.A. Mechanism by which metal cofactors control substrate specificity in pyrophosphatase (2002), Biochem. J., 367, 901-906.
[Hyytiae 2001] Hyytiae, T.; Halonen, P.; Salminen, A.; Goldman, A.; Lahti, R.; Cooperman, B.S. Ligand binding sites in Escherichia coli inorganic pyrophosphatase: Effects of active site mutations (2001), Biochemistry, 40, 4645-4653.
[Halonen 2002] Halonen, P.; Baykov, A.A.; Goldman, A.; Lahti, R.; Cooperman, B.S. Single-turnover kinetics of Saccharomyces cerevisiae inorganic pyrophosphatase (2002), Biochemistry, 41, 12025-12031.
[Vainonen 2003] Vainonen, Y.P.; Vorobyeva, N.N.; Kurilova, S.A.; Nazarova, T.I.; Rodina, E.V.; Avaeva, S.M. Active dimeric form of inorganic pyrophosphatase from Escherichia coli (2003), Biochemistry, 68, 1195-1199.
[Hoe 2001] Hoe, H.S.; Kim, H.K.; Kwon, S.T. Expression in Escherichia coli of the thermostable inorganic pyrophosphatase from the Aquifex aeolicus and purification and characterization of the recombinant enzyme (2001), Protein Expr. Purif., 23, 242-248.
[Vainonen 2002] Vainonen, Y.P.; Kurilova, S.A.; Avaeva, S.M. Hexameric, trimeric, dimeric, and monomeric forms of inorganic pyrophosphatase from Escherichia coli (2002), Russ. J. Bioorg. Chem., 28, 385-391.
[Wu 2005] Wu, C.A.; Lokanath, N.K.; Kim, D.Y.; Park, H.J.; Hwang, H.Y.; Kim, S.T.; Suh, S.W.; Kim, K.K. Structure of inorganic pyrophosphatase from Helicobacter pylori (2005), Acta Crystallogr. Sect. D, D61, 1459-1464.
[Rantanen 2006] Rantanen, M.K.; Lehtioe, L.; Rajagopal, L.; Rubens, C.E.; Goldman, A. Crystallization and preliminary crystallographic analysis of two Streptococcus agalactiae proteins: the family II inorganic pyrophosphatase and the serine/threonine phosphatase (2006), Acta Crystallogr. Sect. F, 62, 891-894.
[Jeon 2005] Jeon, S.J.; Ishikawa, K. Characterization of the family I inorganic pyrophosphatase from Pyrococcus horikoshii OT3 (2005), Archaea, 1, 385-389.
[Gomez-Garcia 2006] Gomez-Garcia, M.R.; Losada, M.; Serrano, A. A novel subfamily of monomeric inorganic pyrophosphatases in photosynthetic eukaryotes (2006), Biochem. J., 395, 211-221.
[Vainonen 2005] Vainonen, J.P.; Vorobyeva, N.N.; Rodina, E.V.; Nazarova, T.I.; Kurilova, S.A.; Skoblov, J.S.; Avaeva, S.M. Metal-free PPi activates hydrolysis of MgPPi by an Escherichia coli inorganic pyrophosphatase (2005), Biochemistry (Moscow), 70, 69-78.
[Salminen 2006] Salminen, A.; Ilias, M.; Belogurov, G.A.; Baykov, A.A.; Lahti, R.; Young, T. Two soluble pyrophosphatases in Vibrio cholerae: transient redundancy or enduring cooperation? (2006), Biochemistry (Moscow), 71, 978-982.
[Van 2005] Van, R.C.; Pan, Y.J.; Hsu, S.H.; Huang, Y.T.; Hsiao, Y.Y.; Pan, R.L. Role of transmembrane segment 5 of the plant vacuolar H+-pyrophosphatase (2005), Biochim. Biophys. Acta, 1709, 84-94.
[Ilias 2006] Ilias, M.; Young, T.W. Streptococcus gordonii soluble inorganic pyrophosphatase: An important role for the interdomain region in enzyme activity (2006), Biochim. Biophys. Acta, 1764, 1299-1306.
[Curbo 2006] Curbo, S.; Lagier-Tourenne, C.; Carrozzo, R.; Palenzuela, L.; Lucioli, S.; Hirano, M.; Santorelli, F.; Arenas, J.; Karlsson, A.; Johansson, M. Human mitochondrial pyrophosphatase: cDNA cloning and analysis of the gene in patients with mtDNA depletion syndromes (2006), Genomics, 87, 410-416.
[Ohnishi 2006] Ohnishi, M.; Mimura, T.; Tsujimura, T.; Mitsuhashi, N.; Washitani-Nemoto, S.; Maeshima, M.; Martinoia, E. Inorganic phosphate uptake in intact vacuoles isolated from suspension-cultured cells of Catharanthus roseus (L.) G. Don under varying Pi status (2006), Planta, 225, 711-718.
[Hansen 1999] Hansen, T.; Urbanke, C.; Leppänen, V.M.; Goldman, A.; Brandenburg, K.; Schäfer, G. The extreme thermostable pyrophosphatase from Sulfolobus acidocaldarius: enzymatic and comparative biophysical characterization (1999), Arch. Biochem. Biophys., 363, 135-147.
[Beknazarov 2007] Beknazarov, B.O.; Valikhanov, M.N. Properties of cotton inorganic pyrophosphatase (2007), Appl. Biochem. Microbiol., 43, 153-158.
[Jaemsen 2007] Jaemsen, J.; Tuominen, H.; Salminen, A.; Belogurov, G.A.; Magretova, N.N.; Baykov, A.A.; Lahti, R. A CBS domain-containing pyrophosphatase of Moorella thermoacetica is regulated by adenine nucleotides (2007), Biochem. J., 408, 327-333.
[Oksanen 2007] Oksanen, E.; Ahonen, A.K.; Tuominen, H.; Tuominen, V.; Lahti, R.; Goldman, A.; Heikinheimo, P. A complete structural description of the catalytic cycle of yeast pyrophosphatase (2007), Biochemistry, 46, 1228-1239.
[Gomez-Garcia 2007] Gomez-Garcia, M.R.; Losada, M.; Serrano, A. Comparative biochemical and functional studies of family I soluble inorganic pyrophosphatases from photosynthetic bacteria (2007), FEBS J., 274, 3948-3959.
[Fabrichniy 2007] Fabrichniy, I.P.; Lehtioe, L.; Tammenkoski, M.; Zyryanov, A.B.; Oksanen, E.; Baykov, A.A.; Lahti, R.; Goldman, A. A trimetal site and substrate distortion in a family II inorganic pyrophosphatase (2007), J. Biol. Chem., 282, 1422-1431.
[Samygina 2007] Samygina, V.R.; Moiseev, V.M.; Rodina, E.V.; Vorobyeva, N.N.; Popov, A.N.; Kurilova, S.A.; Nazarova, T.I.; Avaeva, S.M.; Bartunik, H.D. Reversible inhibition of Escherichia coli inorganic pyrophosphatase by fluoride: trapped catalytic intermediates in cryo-crystallographic studies (2007), J. Mol. Biol., 366, 1305-1317.
[Gao 2008] Gao, R.; Xue, C.; Yuan, L.; Zhang, J.; Li, Z.; Xue, Y.; Feng, H. Purification and characterization of pyrophosphatase from bighead carp (Aristichthys nobilis) (2008), Lebensm. Wiss. Technol., 41, 254-261.
[Navarro-De la Sancha 2007] Navarro-De la Sancha, E.; Coello-Coutino, M.P.; Valencia-Turcotte, L.G.; Hernandez-Dominguez, E.E.; Trejo-Yepes, G.; Rodriguez-Sotres, R. Characterization of two soluble inorganic pyrophosphatases from Arabidopsis thaliana (2007), Plant Sci., 172, 796-807.
[Chao 2006] Chao, T.; Huang, H.; Tsai, J.; Huang, C.; Sun, Y. Kinetic and structural properties of inorganic pyrophosphatase from the pathogenic bacterium Helicobacter pylori (2006), Proteins, 65, 670-680.
[Beknazarov 2006] Beknazarov, B.O.; Valikhanov, M.N. Some characteristics of cotton pyrophosphatase activation by magnesium (2006), Russ. J. Plant Physiol., 53, 48-53.
[Rodina 2009] Rodina, E.V.; Samygina, V.R.; Vorobyeva, N.N.; Sitnik, T.S.; Kurilova, S.A.; Nazarova, T.I. Structural and kinetic features of family I inorganic pyrophosphatase from Vibrio cholerae (2009), Biochemistry (Moscow), 74, 734-742.
[Hoelzle 2010] Hoelzle, K.; Peter, S.; Sidler, M.; Kramer, M.M.; Wittenbrink, M.M.; Felder, K.M.; Hoelzle, L.E. Inorganic pyrophosphatase in uncultivable hemotrophic mycoplasmas: identification and properties of the enzyme from Mycoplasma suis (2010), BMC Microbiol., 10, 194.
[Lee 2009a] Lee, H.S.; Cho, Y.; Kim, Y.J.; Lho, T.O.; Cha, S.S.; Lee, J.H.; Kang, S.G. A novel inorganic pyrophosphatase in Thermococcus onnurineus NA1 (2009), FEMS Microbiol. Lett., 300, 68-74.
[Benini 2011] Benini, S.; Wilson, K. Structure of the Mycobacterium tuberculosis soluble inorganic pyrophosphatase Rv3628 at pH 7.0 (2011), Acta Crystallogr. Sect. F, 67, 866-870.
[Park 2010] Park, S.; Lee, B.; Park, K.; Chong, Y.; Yoon, M.; Jeon, S.; Kim, D. Facilitation of polymerase chain reaction with thermostable inorganic pyrophosphatase from hyperthermophilic archaeon Pyrococcus horikoshii (2010), Appl. Microbiol. Biotechnol., 85, 807-812.
[Huang 2011] Huang, H.; Patskovsky, Y.; Toro, R.; Farelli, J.D.; Pandya, C.; Almo, S.C.; Allen, K.N.; Dunaway-Mariano, D. Divergence of structure and function in the haloacid dehalogenase enzyme superfamily: Bacteroides thetaiotaomicron BT2127 is an inorganic pyrophosphatase (2011), Biochemistry, 50, 8937-8949.
[May 2011] May, A.; Berger, S.; Hertel, T.; Koeck, M. The Arabidopsis thaliana phosphate starvation responsive gene AtPPsPase1 encodes a novel type of inorganic pyrophosphatase (2011), Biochim. Biophys. Acta, 1810, 178-185.
[Amano 1993] Amano, T.; Wakagi, T.; Oshima, T. An ecto-enzyme from Sulfolobus acidocaldarius strain 7 which catalyzes hydrolysis of inorganic pyrophosphate, ATP, and ADP: purification and characterization (1993), J. Biochem., 114, 329-333.
[Stockbridge 2011] Stockbridge, R.B.; Wolfenden, R. Enhancement of the rate of pyrophosphate hydrolysis by nonenzymatic catalysts and by inorganic pyrophosphatase (2011), J. Biol. Chem., 286, 18538-18546.
[Ilias 2011] Ilias, M.; White, S.A.; Young, T.W. Isoleucine 259 and isoleucine 260 residues in Streptococcus gordonii soluble inorganic pyrophosphatase play an important role in enzyme activity (2011), J. Biosci. Bioeng., 112, 8-13.
[Richter 1992a] Richter, O.M.; Schäfer, G. Purification and enzymic characterization of the cytoplasmic pyrophosphatase from the thermoacidophilic archaebacterium Thermoplasma acidophilum (1992), Eur. J. Biochem., 209, 343-349.
[Kajander 2013] Kajander, T.; Kellosalo, J.; Goldman, A. Inorganic pyrophosphatases: one substrate, three mechanisms (2013), FEBS Lett., 587, 1863-1869.
[Yan 2013] Yan, X.; Dong, Q.; Zheng, M.; Yang, Z. Characterization of a family I-liked alkaline-resistant inorganic pyrophosphatase from the hyperthermophilic archaeon Pyrococcus furiosus for rapid determination of sugar nucleotidyltransferase at high temperature (2013), J. Mol. Catal. B, 98, 15-20.
[Baltscheffsky 2014] Baltscheffsky, H.; Persson, B. On an early gene for membrane-integral inorganic pyrophosphatase in the genome of an apparently pre-luca extremophile, the archaeon Candidatus Korarchaeum cryptofilum (2014), J. Mol. Evol., 78, 140-147.
[Gajadeera 2015] Gajadeera, C.S.; Zhang, X.; Wei, Y.; Tsodikov, O.V. Structure of inorganic pyrophosphatase from Staphylococcus aureus reveals conformational flexibility of the active site (2015), J. Struct. Biol., 189, 81-86.
[Galizzi 2013] Galizzi, M.; Bustamante, J.M.; Fang, J.; Miranda, K.; Soares Medeiros, L.C.; Tarleton, R.L.; Docampo, R. Evidence for the role of vacuolar soluble pyrophosphatase and inorganic polyphosphate in Trypanosoma cruzi persistence (2013), Mol. Microbiol., 90, 699-715.
[Ginting 2014a] Ginting, E.L.; Iwasaki, S.; Maeganeku, C.; Motoshima, H.; Watanabe, K. Expression, purification, and characterization of cold-adapted inorganic pyrophosphatase from psychrophilic Shewanella sp. AS-11 (2014), Prep. Biochem. Biotechnol., 44, 480-492.
[Ginting 2014b] Ginting, E.L.; Maeganeku, C.; Motoshima, H.; Watanabe, K. Spectroscopic analyses of manganese ions effects on the conformational changes of inorganic pyrophosphatase from psychrophilic Shewanella sp. AS-11 (2014), Protein J., 33, 11-17.
[Belogurov 2005] Belogurov, G.; Malinen, A.; Turkina, M.; Jalonen, U.; Rytkönen, K.; Baykov, A.; Lahti, R. Membrane-bound pyrophosphatase of Thermotoga maritima requires sodium for activity (2005), Biochemistry, 44, 2088-2096 .
[Perez-Castineira 2001] Perez-Castineira, J.; Lopez-Marques, R.; Losada, M.; Serrano, A. A thermostable K+-stimulated vacuolar-type pyrophosphatase from the hyperthermophilic bacterium Thermotoga maritima (2001), FEBS Lett., 496, 6-11 .
[Pang 2016] Pang, A.H.; Garzan, A.; Larsen, M.J.; McQuade, T.J.; Garneau-Tsodikova, S.; Tsodikov, O.V. Discovery of allosteric and selective inhibitors of inorganic pyrophosphatase from Mycobacterium tuberculosis (2016), ACS Chem. Biol., 11, 3084-3092 .
[McMillan 2016] McMillan, L.J.; Hepowit, N.L.; Maupin-Furlow, J.A. Archaeal inorganic pyrophosphatase displays robust activity under high-salt conditions and in organic solvents (2016), Appl. Environ. Microbiol., 82, 538-548 .
[Anashkin 2019] Anashkin, V.A.; Orlov, V.N.; Lahti, R.; Baykov, A.A. An arginine residue involved in allosteric regulation of cystathionine beta-synthase (CBS) domain-containing pyrophosphatase (2019), Arch. Biochem. Biophys., 662, 40-48 .
[Mirra 2019] Mirra, B.; Carvalho, K.; Curitiba, B.; Ribeiro, L.; Moraes, J.; da Silva, J.R.; Costa, E.P.; da Fonseca, R.N.; Campos, E. Inorganic pyrophosphatase from the red flour beetle (Tribolium castaneum) modulates mitochondrial polyphosphate metabolism (2019), Arch. Insect Biochem. Physiol., 102, e21606 .
[Anashkin 2016] Anashkin, V.A.; Salminen, A.; Vorobjeva, N.N.; Lahti, R.; Baykov, A.A. An asparagine residue mediates intramolecular communication in nucleotide-regulated pyrophosphatase (2016), Biochem. J., 473, 2097-2107 .
[Grzechowiak 2019] Grzechowiak, M.; Ruszkowski, M.; Sliwiak, J.; Szpotkowski, K.; Sikorski, M.; Jaskolski, M. Crystal structures of plant inorganic pyrophosphatase, an enzyme with a moonlighting autoproteolytic activity (2019), Biochem. J., 476, 2297-2319 .
[Baykov 2017] Baykov, A.A.; Anashkin, V.A.; Salminen, A.; Lahti, R. Inorganic pyrophosphatases of family II - two decades after their discovery (2017), FEBS Lett., 591, 3225-3234 .
[Cruz 2018] Cruz, C.S.; Costa, E.P.; Machado, J.A.; Silva, J.N.; Romeiro, N.C.; Moraes, J.; Silva, J.R.; Fonseca, R.N.; Vaz, I.S.; Logullo, C.; Campos, E. A soluble inorganic pyrophosphatase from the cattle tick Rhipicephalus microplus capable of hydrolysing polyphosphates (2018), Insect Mol. Biol., 27, 260-267 .
[Hu 2019] Hu, S.; Zhu, L.; Lam, C.W.; Guo, L.; Lin, Z.; Qiu, B.; Wong, K.Y.; Chen, G.; Liu, Z. Fluorometric determination of the activity of inorganic pyrophosphatase and its inhibitors by exploiting the peroxidase mimicking properties of a two-dimensional metal organic framework (2019), Mikrochim. Acta, 186, 190 .
[Jamwal 2017] Jamwal, A.; Yogavel, M.; Abdin, M.Z.; Jain, S.K.; Sharma, A. Structural and biochemical characterization of apicomplexan inorganic pyrophosphatases (2017), Sci. Rep., 7, 5255 .